Caption: Effects of cholesterol-lowering drugs on anti-virus immune response. Schematic representation of how cholesterol-lowering drugs affect anti-viral immune responses. Depletion of cholesterol by statins alters lipid rafts in CD4+ T lymphocytes and avoids HIV-1 entry and its intracellular replication. Moreover, statin treatment results in the down-regulation of Th1 and in the induction anti-inflammatory Th2 response. During anti-viral immune responses statins also increase frequency and functions of Treg cells while inhibit effector functions of T lymphocytes. Cholesterol inhibition by bisphosphonate determines maturation of antigen presenting cells (APCs) which antigen-specific CD8+ T-cell responses. Finally, IFNs induce the production of specific miRNAs which modulate cholesterol levels in macrophages, thus improving their anti-viral activity.
Paper: Lipid homeostasis and mevalonate pathway in COVID-19: Basic concepts and potential therapeutic targets. Maria Chiara Proto, et al. Prog Lipid Res. 2021 Apr 26 ;82:101099-101099. PMC8074527, F2
Pathway figure: Cholesterol-lowering drugs on anti-virus immune response
